MNXR169104: reaction in the MetaNetX namespace

Reaction: 3-oxoeicosanoyl-[ACP] + holo-[ACP] + CO2 = octadecanoyl-[ACP] + carboxyacetyl-[acyl-carrier protein]
Not balanced or not checked.
Compounds:
- 3-oxoeicosanoyl-[ACP] (MNXM1090174; rheaG:10620)
- holo-[ACP] (MNXM1091285; rheaG:9685)
- CO2 (MNXM13; chebi:16526), CO2, charge 0, SMILES O=C=O
- octadecanoyl-[ACP] (MNXM1091266; rheaG:9656)
- carboxyacetyl-[acyl-carrier protein] (MNXM731937; chebi:17330), C3H3O3S*, charge 0, SMILES [*]SC(=O)CC(=O)O

The same reaction in each source database:
- Rhea 47824: octadecanoyl-[ACP] + malonyl-[ACP] + H(+) = 3-oxoeicosanoyl-[ACP] + holo-[ACP] + CO2
